thioredoxin pathway

Organism: Mus musculus
Source: MouseCyc (gene list; steps from MetaCyc)

Identifier: THIOREDOX-PWY
Pathway class: Reductant Biosynthesis
Expected taxonomic range: Eukaryota; Bacteria; Archaea
References: PMID 11012661, 19258316, 12952960, 9724776, 9440688, 20080681, 15004283, 15502869, 9388228, 10464247, 9352906, 11544348, 17659286, 18423382

Summary (from the reference record of this pathway):
General Background

The thiol redox system of Escherichia coli consists of the thioredoxin pathway (shown here) and the glutathione/glutaredoxin pathway (see glutathione redox reactions II). Electrons from NADPH flow through these pathways via gradients in redox potentials. Thioredoxin and glutaredoxin reduce disulfide bonds by a thiol-disulfide exchange mechanism involving two active site cysteine residues in the motif CXXC (where X is any amino acid) that form either a disulfide or a dithiol. In addition to the importance of thiol redox potential [PMID 10464247], other important factors in the thiol redox system are cellular location [PMID 9724776] and the overall redox state of the cell. Both the thioredoxin and glutathione pathways appear to operate in parallel. Genetic studies in Escherichia coli have shown the two pathways to be functionally redundant during aerobic growth, although inactivation of both pathways results in unviability. Reviewed in [PMID 17659286, 18423382, 11544348].

The thioredoxin pathway is involved in reducing important cytoplasmic enzymes such as the essential ribonucleotide reductase, as well as 3'-phosphoadenosine-5'-phosphosulfate reductase and methionine sulfoxide reductases A and B. Escherichia coli thioredoxin also binds to bacteriophage T7 DNA polymerase and serves as its processivity factor for polymerization during phage growth ([PMID 20080681] and in [PMID 9440688]). In addition, many other proteins that may interact with thioredoxin have been identified [PMID 15502869, 15004283]. Thioredoxin is also involved in a pathway for the trans-membrane transfer of reducing potential from the cytoplasm to the periplasm to reduce the protein disulfide isomerase DbsC [PMID 9352906, 19258316]. After acting as a reductant, disulfide-containing oxidized thioredoxin is reduced back to a dithiol by thioredoxin reductase, an FAD-containing, NADPH-dependent enzyme. Reviewed in [PMID 17659286].

The thiol redox system is present in taxonomic groups from archaea to man. However, despite structural and mechanistic similariteis between prokaryotic and eukaryotic thiol redox systems, their overall cellular functions differ (reviewed in [PMID 17659286] and [PMID 11012661]).

About This Pathway

In this pathway diagram, clicking on the protein class named "a reduced thioredoxin" will display a page showing two instances of this class named reduced thioredoxin 2 and reduced thioredoxin 1. These proteins are the products of Escherichia coli genes trxC and trxA, respectively. Clicking on either of the instance names will display a page showing some structural and functional properties of the respective protein.

Again in the pathway diagram, clicking on the protein class named "an oxidized thioredoxin" will display a page showing two instances of this class named oxidized thioredoxin 1 and oxidized thioredoxin 2. Note that in the gene-reaction schematic shown on this page the reduced thioredoxins are considered to be the direct gene products and their oxidized forms are shown separately as modified forms of the gene products.

In Escherichia coli TrxA is a more well studied thiol-disulfide oxidoreductase than TrxC (Trx2). TrxC was identified later as a novel thioredoxin that forms a subfamily of the TrxA protein family. The gene encoding TrxC is under control of the transcriptional regulator OxyR which responds to oxidative stress, although the biological role of TrxC remains to be fully elucidated [PMID 9388228, 12952960].

Steps:
1. an oxidized thioredoxin + NADPH + H+ => a reduced thioredoxin + NADP+ (EC 1.8.1.9; THIOREDOXIN-REDUCT-NADPH-RXN)
   follows step 2
2. a reduced thioredoxin + an oxidized electron carrier => an oxidized thioredoxin + a reduced two electron carrier (THIOREDOXIN-RXN)

Genes (3): Txnrd1, Txnrd2, Txnrd3
